One subsystem of Curated model of A. baumannii ATCC 19606 (BioModels MODEL2406250008), a genome-scale metabolic model of Acinetobacter baumannii ATCC 19606 = CIP 70.34 = JCM 6841: 1 reaction and 1 gene.

1. Thymidine:proton symporter
   External Thymidine [extracellular] + External H+ [extracellular] => Thymidine [cytoplasm] + H+ [cytoplasm]
   Genes: PROKKA_00205

Subsystem: DT transport